Pathway figure: Possible antagonistic effects of obesity on myocyte signaling to accelerate muscle atrophy
Paper: Molecular Mechanisms of Obesity-Induced Osteoporosis and Muscle Atrophy. Bipradas Roy, et al. Front Physiol. 2016;7:439. PMC5040721, Figure 4
Text mining of the figure suggests these Homo sapiens genes: GC, IL6, IL6R, PTEN, CSP3, MTOR, KLF15, SOCS3, BNIP3

Caption: Possible antagonistic effects of obesity on myocyte signaling to accelerate muscle atrophy. (a) Anabolic pathways: IGF signaling is the main anabolic signaling pathway in the myocyte. Binding of I/IGF with their receptor (IR) activates IR, which in turn activates AKT through successive activations of IRS, PI3K and PDK1. Activated AKT, then in turn activates mTOR and NF-κB as well as inhibits FOXO and GSK3β. mTOR is a positive regulator of muscle because it induces the synthesis of muscle proteins and inhibits proteolysis by activating S6 kinase beta-1 (S6K1), whereas both FOXO and GSK3β are negative regulators of muscle because FOXO is a transcription factor that upregulates the transcription of E3 ubiquitin ligases and GSK3β inhibits both eIF2B and nebulin. Activated IR also inhibits Csp3 functioning through inducing the activation of cellular inhibitor of apoptosis protein 1 (cIAP1) and MAPK/ERK kinase (MEK). Leptin signaling is another anabolic signaling pathway that induces muscle protein synthesis through the JAK2/STAT signaling pathway induced by activated leptin receptor long isoform (LEPRb). Activated JAK2 may induce I/IGF signaling via the activation of IRS. (b) Catabolic pathways: Binding of GC with GR in cytosol forms the GC-GR complex and translocates into the nucleus where it induces the transcription of FOXO1, Atrogin-1, and MuRF-1 through binding with the respective genes. GC signaling also induces the upregulation of Kruppel-like factor 15 (KLF15), regulated in development and DNA damage responses -1 (REDD1) and pyruvate dehydrogenase kinase 4 (PDK4). Both KLF15 and REDD1 inhibit protein synthesis in muscle by sequestering mTOR and by inducing FOXO activation (by KLF15). PDK4 reduces glucose oxidation. IL-6 signals through the IL6R/JAK/STAT pathway and induces the overexpression of the suppressor of cytokine signaling-3 (SOCS3), a negative regulator of muscle. Myostatin induced activated ActRIIB signals through the SMAD2/3 dependent pathway and induces the expression of some proteins which downregulate the expression of MyoD and myogenin. Myostatin also induces the upregulation of atrogin1 and MuRF1 through the activation of FOXO. AGE induces the expression of Csp3 through the RAGE/P38MAPK signaling pathway resulting in apoptosis of myocytes. The active receptor for advanced glycation end products (RAGE) also induces the generation of ROS by activating the enzyme, NADPH oxidase. This ROS can induce the expression of Bnip3 through the activation of FOXO, and also activates NFκB via the MAPK-JNK/p38/ERK1/2 signaling pathway. Ang II induced activation of ATR1 triggers the generation of ROS, which in turn upregulates the expression of MuRF1 via IKK/NF-κB mediated signaling and also accelerates proteolysis via Csp3 activation. Ang II signaling downregulates IGF signaling by suppressing IRS1 and also inhibits mitochondrial biogenesis. TNF-α induces the expression of iNOS, Murf1, and Atrogin1 through NF-κB and P38/MAPK mediated signaling pathway. Active TNFR also inhibits IRS via JNK activation and ultimately downregulates IGF signaling. Sarcomeric protein derived AMP also activates AMPK, that in turns activates FOXO, induces mitochondrial fatty acid (FA) oxidation to generate ROS and inhibits mTOR. PTEN acts as a negative regulator of I/IGF signaling by sequestering IRS. (c) Obesity negatively regulates the anabolic pathways and positively regulates the catabolic pathways, ultimately causing muscle atrophy.
